Hybrid de novo Genome Assembly of Erwinia sp. E602 and Bioinformatic Analysis Characterized a New Plasmid-Borne lac Operon Under Positive Selection
Hybrid de novo Genome Assembly of Erwinia sp. E602 and Bioinformatic Analysis Characterized a New Plasmid-Borne lac Operon Under Positive Selection. Yu Xia, et al. Front Microbiol. 2021;12:783195. PMC8632497, F2

A new plasmid-borne lac operon characterized in Erwinia sp. E602. (A) Lactose-galactose metabolic pathway. Gene names are above the arrow, and the yellow box represents the downstream metabolic pathway. The red color indicates that the gene is located on the plasmid and black means that the gene is located on the chromosome. (B) A structure diagram of the new lac operon and its downstream lacI-like gene encoding the WP_212408226 protein. The arrows indicate the transcription directions of the genes.
